# SHC4
Type: protein
Organism: Homo sapiens
Identifier: Q6S5L8
Protein name: SHC-transforming protein 4

Curated causal relations that act on it:
- ERK1/2 (protein family: MAPK3, MAPK1) down-regulates the activity of SHC4 by phosphorylation at Thr159 (GHRATALtPDSCPLP).
  Evidence (PMID 31121283; in vitro; done): The luminescence obtained in the kinase assay with FLAG-ShcD as substrate was significantly different to that with FLAG peptide suggesting that ShcD is a direct substrate of ERK (Fig. 2C).Furthermore, Thr159 was mutated to either alanine (A) or glutamic acid (E) to study whether the threonine phosphorylation state influences the ShcD/ERK interaction. Introducing the T159E mutation obliterated the ShcD/ERK interaction.